demethylmenaquinol-6 biosynthesis I (MetaCyc pathway)

1 reaction in ModelSEED biochemistry, ordered through shared intermediates.

1. H+ + all-trans-Hexaprenyl diphosphate + 1-4-Dihydroxy-2-naphthoate => CO2 + PPi + DMKH2-6
  RXN-9217.c, rxn21344; EC 2.5.1.74

Classes: Demethylmenaquinol-6 Biosynthesis; Demethylmenaquinol Biosynthesis; Menaquinol Biosynthesis; Quinol and Quinone Biosynthesis; Cofactor, Prosthetic Group, Electron Carrier, and Vitamin Biosynthesis

Contained in: superpathway of demethylmenaquinol-6 biosynthesis I; superpathway of menaquinol-6 biosynthesis I